acetyl-CoA-benzylalcohol acetyltransferase
Rhea reaction RHEA:36151

Enzyme classification: EC 2.3.1.224, acetyl-CoA-benzylalcohol acetyltransferase
Equation: (E)-cinnamyl alcohol + acetyl-CoA = (E)-cinnamyl acetate + CoA
Left side:
- (E)-cinnamyl alcohol: CHEBI:33227; formula C9H10O, charge 0; SMILES OC/C=C/c1ccccc1
- acetyl-CoA [acetyl-CoA(4−)]: CHEBI:57288; formula C23H34N7O17P3S, charge -4; SMILES CC(=O)SCCNC(=O)CCNC(=O)[C@H](O)C(C)(C)COP(=O)([O-])OP(=O)([O-])OC[C@H]1O[C@@H](n2cnc3c(N)ncnc32)[C@H](O)[C@@H]1OP(=O)([O-])[O-]
Right side:
- (E)-cinnamyl acetate [trans-cinnamyl acetate]: CHEBI:156069; formula C11H12O2, charge 0; SMILES CC(=O)OC/C=C/c1ccccc1
- CoA [coenzyme A(4−)]: CHEBI:57287; formula C21H32N7O16P3S, charge -4; SMILES CC(C)(COP(=O)([O-])OP(=O)([O-])OC[C@H]1O[C@@H](n2cnc3c(N)ncnc32)[C@H](O)[C@@H]1OP(=O)([O-])[O-])[C@@H](O)C(=O)NCCC(=O)NCCS
Reaction SMILES (left to right): OC/C=C/C1=CC=CC=C1.CC(=O)SCCNC(=O)CCNC(=O)[C@H](O)C(C)(C)COP(=O)([O-])OP(=O)([O-])OC[C@H]1O[C@@H](N2C=NC3=C2N=CN=C3N)[C@H](O)[C@@H]1OP(=O)([O-])[O-]>>CC(=O)OC/C=C/C1=CC=CC=C1.CC(C)(COP(=O)([O-])OP(=O)([O-])OC[C@H]1O[C@@H](N2C=NC3=C2N=CN=C3N)[C@H](O)[C@@H]1OP(=O)([O-])[O-])[C@@H](O)C(=O)NCCC(=O)NCCS
Status: approved, chemically balanced.
Gene Ontology function: GO:0102720 acetyl-coenzyme A:acetyl alcohol acetyltransferase activity
Cross-references: KEGG R10474; MetaCyc RXN-14454

Enzymes curated in Swiss-Prot (3 proteins, 2 organisms):
- Clarkia breweri (Fairy fans) (Eucharidium breweri): BEAT, Acetyl-CoA-benzylalcohol acetyltransferase (O64988); BEAT, Acetyl-CoA-benzylalcohol acetyltransferase (Q9SPU3; experimental; PMID:10588064)
- Petunia hybrida (Petunia): CFAT, Coniferyl alcohol acyltransferase (A1XWY7; physiological direction left-to-right; experimental; PMID:17241449)

Literature: PMID:17241449, PMID:10588064, PMID:9628024
